A biochemical reaction

Equation:
2-Oxoglutaramate + H2O <=> 2-Oxoglutarate + Ammonia

Compounds:
* H2O (C00001, H2O)
* Ammonia (C00014, NH3)
* 2-Oxoglutarate (C00026, C5H6O5)
* 2-Oxoglutaramate (C00940, C5H7NO4)

Substrate-product pairs:
* 2-Oxoglutarate / 2-Oxoglutaramate (RC00010)

Pathways:
* Alanine, aspartate and glutamate metabolism (map00250)
* Metabolic pathways (map01100)

The reaction described above: 2-oxoglutaramate amidohydrolase
KEGG reaction R00269

Enzymes:
* 2-oxoglutaramate amidase (EC 3.5.1.111)
* omega-amidase (EC 3.5.1.3)

Orthologs:
* 2-oxoglutaramate amidase (nit, K08590)
* omega-amidase (NIT2, yafV, K13566): human NIT2; budding yeast NIT3; Arabidopsis AT5G12040; E. coli yafV

Cross-references:
* RHEA: 32966
